Causal activity model. Organism: Homo sapiens.

1. nuclear receptor activity, enabled by RARA [direct assay: PMID 2825025]
   occurs in: chromatin [PMID 2825025]
   part of: retinoic acid receptor signaling pathway [PMID 19917671]
   small-molecule activator (+): all-trans-retinoate
   directly positively regulates (+) step 4 (NCOA3 transcription coactivator activity) [direct assay: PMID 2825025]; step 2 (RXRA nuclear receptor activity) [direct assay: PMID 2825025]
2. nuclear receptor activity, enabled by RXRA [direct assay: PMID 9267036]
   occurs in: chromatin [PMID 9267036]
   part of: retinoic acid receptor signaling pathway [PMID 9267036]
   small-molecule activator (+): all-trans-retinoate
   directly positively regulates (+) step 1 (RARA nuclear receptor activity) [direct assay: PMID 9267036]; step 3 (NCOA3 transcription coactivator activity) [direct assay: PMID 9267036]
3. transcription coactivator activity, enabled by NCOA3 [direct assay: PMID 9267036]
   occurs in: chromatin [PMID 9267036]
   part of: retinoic acid receptor signaling pathway [PMID 9267036]
4. transcription coactivator activity, enabled by NCOA3 [direct assay: PMID 9267036]
   occurs in: chromatin [PMID 9267036]
   part of: retinoic acid receptor signaling pathway [PMID 9267036]

Gene products: NCOA3, RARA, RXRA

Model: Retinoic acid binds and activates RARA and RXRA nuclear receptors (Human).